Methanogenesis from methylated amine: steps and enzymes across species

Class: One-carbon metabolism. Curated in 3 organisms.

Members:
- Methylcobamide:CoM methyltransferase MtbA (EC 2.1.1.247), 3 proteins: methyl-Co(III)-[methylamine-specific corrinoid protein] + coenzyme M = Co(I)-[methylamine-specific corrinoid protein] + methyl-coenzyme M + H(+)
